Pathway figure: Genes highly expressed in TNBC compared to HR-positive, HER2-negative breast cancer
Paper: Relationship Between Quantitative GRB7 RNA Expression and Recurrence after Adjuvant Anthracycline Chemotherapy in Triple Negative Breast Cancer. Joseph A. Sparano, et al. Clin Cancer Res. ;17(22):7194-7203. PMC3570203, F2
Possible Homo sapiens genes, matched automatically to the figure's text: SERPINB5, MMP12, GAPDH, GSTP1, TUBA4A, CRABP1, MAP2, TYMS, TOP2A, PLK1, TTK, CHEK1, AURKB, BUB1, CENPA, CDC20, CENPE, DEPDC1, NDC80, TACC3, MKI67, KIFC1, TPX2, CENPF, PTTG1, KIF2C, MYBL2, FOXM1

Caption: Pathway analysis of genes highly expressed in TNBC compared to HR-positive, HER2-negative breast cancer. The nodes of the network are the proteins encoded by the genes overexpressed in TNBC and their shapes represent their biological activities as shown in the inset. The nodes are connected by edges which indicate direct and indirect biological relationships between these proteins. Highly connected nodes may represent therapeutic targets, inhibition of which could attenuate signaling throughout the network
